# 2-Amino-6-(benzylthio)purine
KEGG compound C15279
Also called: 6-Benzylthioguanine; Benzythioguanine

[Properties]
* Formula: C12H11N5S
* Exact mass: 257.0735
* Mol weight: 257.3142

[Cross-references]
* CAS: 1874-58-4
* PubChem: 17396276
* ChEBI: 79781
* NIKKAJI: J199.689D
